TOR2A: innate immunity interactions
Curated in InnateDB. Organism: Homo sapiens.

ZNF707 interacts with TOR2A (physical association). anti tag coimmunoprecipitation, epithelial cell, embryonic kidney cell line, PMID 26186194